Pathway figure: Platelets, Macrophages, and Thromboinflammation in Chagas Disease
Paper: Platelets, Macrophages, and Thromboinflammation in Chagas Disease. Subhadip Choudhuri, et al. J Inflamm Res. 2022;15:5689-5706. PMC9547606, F2
Text mining of the figure suggests these Homo sapiens genes: PC, TF, F12

Caption: Platelets: coagulation cascade cross talk in hemostasis. Primary hemostasis refers to platelets’ activation, adhesion, and aggregation at the site of endothelium injury. Adherence of platelets onto the exposed collagen takes place in a multifaceted process, and as a result platelets form a plug at the vascular injury site. Secondary hemostasis refers to the activation of the coagulation cascade. Both the intrinsic and extrinsic pathways converge into a common pathway and involve a series of sequential cleavage and activation of coagulation factors (XII, XI, IX, X, VII, III), ending with zymogen prothrombin (factor II) activation to thrombin (factor IIa). Activated thrombin catalyzes fibrinogen (factor I) cleavage to fibrin (Ia), and polymerization of fibrin monomers into an insoluble fibrin matrix strengthens the clot formation around the platelet plug. Fibrinolysis, through the action of plasmin, prevents unnecessary intravascular fibrin accumulation and enables the removal of thrombi. Protein C (PC), protein S (PS), and antithrombin II (ATII) inhibit the factors Xa/IIa and fibrin (Ia) formation. Tests and biomarkers used in clinical and research settings for examining the activation of platelets and coagulation cascade include, prothrombin fragment F1+2, thrombin time (TT); endogenous thrombin potential (ETP), factor VII, P-selectin, fibrinogen, and tissue factor (TF). Fibrinolysis is measured by plasminogen activator inhibitor 1 (PAI1), plasmin–antiplasmin complex (PAP), and D-dimer tests. Figure created using BioRender.
